Ligand: IL1R1
Organism: Homo sapiens
Protein name: Interleukin-1 receptor type 1

Receptors in cell-cell communication lists:
1. IL1B (Interleukin-1 beta): listed by HPMR (via LIANA); most lists have ligand and receptor the other way round